Relations of Homo sapiens LRRC8A in Comparative Toxicogenomics Database, through Pathway Commons

LRRC8A is affected by (-)-epigallocatechin 3-gallate [PMID 22079256]; 17beta-hydroxy-5alpha-androstan-3-one [PMID 29581250]; 2,3,7,8-tetrachlorodibenzodioxine [PMID 26238291, 34747641]; FR900359 [PMID 37730182]; Lactic Acid [PMID 30851411]; Licochalcone B [PMID 33647349]; Rosiglitazone [PMID 25572481]; Silver [PMID 26014281]; Zinc deficiency [PMID 18593933]; aflatoxin B1 [PMID 27153756]; aristolochic acid A [PMID 33212167]; azathioprine [PMID 22623647]; benzo[a]pyrene [PMID 21569818, 22228805, 26238291, 27901495]; bisphenol A [PMID 29275510, 32145629]; caffeine [PMID 35688186]; calcitriol [PMID 21592394]; carbamazepine [PMID 25979313]; copper(II) sulfate [PMID 19549813]; cyclosporin A [PMID 25562108]; entinostat [PMID 27188386]; ivermectin [PMID 32959892]; leflunomide [PMID 28988120]; methylmercury chloride [PMID 28001369]; potassium chromate [PMID 22079256]; rotenone [PMID 29955902].
LRRC8A is affected by testosterone [PMID 21592394]; urethane [PMID 28818685]; vorinostat [PMID 27188386].